A drug group

Class:
- Anti-allergic agent
- DG01557  Histamine receptor antagonist
- DG01482  Histamine receptor H1 antagonist
- Transporter substrate
- DG01665  ABCB1 substrate
- DG02854  SLC22A2 substrate
- Transporter inhibitor
- DG02863  SLC22A2 inhibitor

The drug group described above: Cetirizine
KEGG drug group DG01107

Members:
- D07662  Cetirizine (INN)
- D00664  Cetirizine hydrochloride (JP19/USP)  <JP/US>

Comment:
- ATC code: R06AE07 S01GX12
